Organism: Escherichia coli K-12 MG1655
EC: 5.3.1.16
Location: Cytoplasm
General function: Involved in catalytic activity
Specific function: 1-(5-phosphoribosyl)-5-((5- phosphoribosylamino)methylideneamino)imidazole-4-carboxamide = 5- ((5-phospho-1-deoxyribulos-1-ylamino)methylideneamino)-1-(5- phosphoribosyl)imidazole-4-carboxamide

Metabolites:
1-(5-phosphoribosyl)-5-((5-phosphoribosylamino)methylideneamino)imidazole-4-carboxamide; AICAR; PhosphoribosylformiminoAICAR-phosphate; Phosphoribulosylformimino-AICAR-P

Gene Ontology:
Function: 1-(5-phosphoribosyl)-5-[(5-phosphoribosylamino)methylideneamino]imidazole-4-carboxamide isomerase activity; catalytic activity; intramolecular oxidoreductase activity; intramolecular oxidoreductase activity, interconverting aldoses and ketoses; isomerase activity
Process: cellular amino acid and derivative metabolic process; cellular amino acid metabolic process; cellular metabolic process; histidine biosynthetic process; histidine family amino acid metabolic process; histidine metabolic process; metabolic process

References:
PMID 9278503, PMID 3062174, PMID 16738553, PMID 9097040

Protein: 1-(5-phosphoribosyl)-5-[(5-phosphoribosylamino)methylideneamino] imidazole-4-carboxamide isomerase (hisA, b2024, UniProt P10371); also called Phosphoribosylformimino-5-aminoimidazole carboxamide ribotide isomerase